bloc1s1 (ZFIN:ZDB-GENE-050208-569)
GO-CAM causal activity model. Organism: Danio rerio.

Annotated activities:
- bloc1s1 acts causally upstream of or within swim bladder development [PMID 29339408]
- bloc1s1 acts causally upstream of or within surfactant homeostasis [PMID 29339408]
- bloc1s1 acts causally upstream of or within pigment granule organization [PMID 29339408]